Reaction catalysed:
- an ultra-long-chain mono-unsaturated fatty acyl-[ACP] + malonyl-[ACP] + H(+) = a 3-oxo-ultra-long-chain mono-unsaturated fatty acyl-[ACP] + holo-[ACP] + CO2
Rhea reactions: an ultra-long-chain mono-unsaturated fatty acyl-[ACP] + malonyl-[ACP] + H(+) = a 3-oxo-ultra-long-chain mono-unsaturated fatty acyl-[ACP] + holo-[ACP] + CO2 (RHEA:65312)
Pathways recorded on its proteins:
- Lipid metabolism; mycolic acid biosynthesis (5)

Swiss-Prot proteins (5 in 5 organisms):
- Mycobacterium bovis (strain ATCC BAA-935 / AF2122/97): kasA (P63455)
- Mycobacterium leprae (strain TN): kasA (Q9CBS7)
- Mycobacterium tuberculosis (strain ATCC 25618 / H37Rv): kasA (P9WQD9)
- Mycobacterium tuberculosis (strain ATCC 35801 / TMC 107 / Erdman): kasA (H8ESN0)
- Mycobacterium tuberculosis (strain CDC 1551 / Oshkosh): kasA (P9WQD8)

This is EC 2.3.1.293, meromycolic acid 3-oxoacyl-(acyl carrier protein) synthase I.
Other names: beta-ketoacyl-acyl carrier protein synthase KasA
Class: Transferases (EC 2.-.-.-) > Acyltransferases (EC 2.3.-.-) > Transferring groups other than amino-acyl groups (EC 2.3.1.-)
Comments:
- The enzyme is part of the fatty acid synthase (FAS) II system of mycobacteria, which extends modified products of the FAS I system, eventually forming meromycolic acids that are incorporated into mycolic acids.
- Meromycolic acids consist of a long chain, typically 50-60 carbons, which is functionalized by different groups.Two 3-oxoacyl-(acyl carrier protein) synthases function within the FAS II system, encoded by the kasA and kasB genes.
- The two enzymes share some sequence identity but function independently on separate sets of substrates.
- KasA differs from KasB (EC 2.3.1.294), by preferring shorter (C-22 to C-36) and more saturated (only one double bond) substrates.
